Acetyl-CoA biosynthesis in Mycobacterium sp. (strain JLS)

Class: Metabolic intermediate biosynthesis

Sub-pathway: acetyl-CoA from acetate
Step 1 of 2: Acetate kinase, gene ackA (Mjls_0528), UniProt A3PTW3, EC 2.7.2.1
  acetate + ATP = acetyl phosphate + ADP [RHEA:11352]
  Cofactors: Mg(2+), Mn(2+)
  Location: Cytoplasm
  Evidence for the pathway: by sequence model
